Automatic matches of the figure's words to Homo sapiens gene names (unchecked): C3, CD59, C4B

Caption: Complement-dependent cytotoxicity and inflammation. (A) High titers of antidonor HLA antibodies, particularly of the efficient complement-fixing subclasses IgG1 and IgG3, may promote terminal classical complement pathway activation. Complement activation must overcome the regulatory factors and push complement activation to terminal MAC formation and cell damage. (B) Lower titers of antibody or less efficient complement-fixing subclasses, such as IgG2, may result in truncated complement activation, with upstream anaphylatoxin release and opsonin deposition. The initiator C1 complex, composed of globular C1q, embedded with catalytically active C1r and C1s, recognizes the Fc portion of IgM and most of the IgG subclasses, triggering a conformational change in the hexameric shape of the C1 complex. This activates the autocatalytic cleavage of C1r, which then activates C1s. C4 and C2 are cleaved by C1s, forming C4a and C2a split products that generate the C3 convertase. C3 convertase cleaves C3 protein into C3a, a soluble inflammatory protein, and C3b, which is covalently bound to the cell surface. C3b may be further cleaved to C3d or form the C5 convertase. Terminal activation of the C5 convertase cleaves C5 protein, generating the potent anaphylatoxin C5a and the membrane-bound C5b. C5b recruits C6–9 proteins to form the membrane attack complex (MAC), disrupting membrane integrity. Complement regulatory proteins DAF and CD59 at the host cell surface restrain activation of the complement cascade at the two key amplification steps, C3 cleavage and C5 cleavage. (C) Many cells express receptors for the soluble and membrane-bound complement split products. Endothelial cells respond to C5a by upregulating P-selectin, and to sublytic concentrations of MAC by activation of non-canonical NFκB pathways, adhesion molecule, and cytokine upregulation. Monocytes and neutrophils express C3a and C5a receptors, which participate in chemotaxis of myeloid cells. Complement receptor 2 (CR2) is a component of the BCR that binds to opsonized, C3d-coated antigen. CR2 signaling enhances the BCR signal and lowers the threshold for B cell activation.
Paper: Antibody Subclass Repertoire and Graft Outcome Following Solid Organ Transplantation. Nicole M. Valenzuela, et al. Front Immunol. 2016;7:433. PMC5075576, F2
Pathway figure: Complement-dependent cytotoxicity and inflammation
